PDSS2 (Homo sapiens): relations recorded in HumanCyc
Pathway Commons derived these pairs by rule from the database's reactions. Any PMIDs belong to those reactions, and may not test the pair.

PDSS2 catalyses a step that follows the step catalysed by FDPS [PMID 7295734, 16262699]; GGPS1 [PMID 16262699, 16698791]; MVD [PMID 8626466, 16262699, 18823933].